scg2b (ZFIN:ZDB-GENE-061103-160)
GO-CAM causal activity model. Organism: Danio rerio.

Annotated activities:
- scg2b acts causally upstream of or within regulation of sprouting angiogenesis [mutant phenotype: PMID 29757409]